Conserved mechanism of TOR-dependent RCK-mediated mRNA degradation regulates autophagy
A conserved mechanism of TOR-dependent RCK-mediated mRNA degradation regulates autophagy. Guowu Hu, et al. Nat Cell Biol. 2015 Jul;17(7):930-942. PMC4528364, F8

Under normal growth conditions (i.e., nutrient-replete), DEAD-box RNA helicases in the RCK family recruit ATG mRNA to the Dcp2 decapping complex, whose actions lead to cytoplasmic 5’-3’ mRNA degradation. TOR-associated phosphorylation of Dcp2 is required for transcript decapping and subsequent degradation. This process occurs simultaneously with transcript synthesis inhibition, facilitated by inactivation of positive transcription factors, such as Rim15, Msn2/4 and Gln3. Environmental stress, such as nutrient deficiency or rapamycin treatment, inactivates TOR, thereby preventing Dcp2 phosphorylation and causing RCK dissociation from ATG mRNA in a coordinate fashion. This facilitates accumulation of ATG transcripts and autophagy induction and acts in concert with transcriptional synthetic induction by positive ATG transcription factors.

Candidate Homo sapiens genes, from OCR of the figure and alias matching: ATG13, ATG10, DCP2, ATG7, ATG3, ATG14
Candidate Mus musculus genes, from OCR of the figure and alias matching: Atg13, ras, Atg10, Dcp2, Atg7, Atg3, Atg14
